Enzyme: CDP-diacylglycerol---inositol 3-phosphatidyltransferase
EC 2.7.8.11
Class: Transferases > Transferring phosphorus-containing groups > Transferases for other substituted phosphate groups
Systematic name: CDP-diacylglycerol:myo-inositol 3-phosphatidyltransferase
Also called: CDP-diglyceride-inositol phosphatidyltransferase; phosphatidylinositol synthase; CDP-diacylglycerol-inositol phosphatidyltransferase; CDP-diglyceride:inositol transferase; cytidine 5'-diphospho-1,2-diacyl-sn-glycerol:myo-inositol 3-phosphatidyltransferase; CDP-DG:inositol transferase; cytidine diphosphodiglyceride-inositol phosphatidyltransferase; CDP-diacylglycerol:myo-inositol-3-phosphatidyltransferase; CDP-diglyceride-inositol transferase; cytidine diphosphoglyceride-inositol phosphatidyltransferase; cytidine diphosphoglyceride-inositol transferase

Reaction
- CDP-diacylglycerol + myo-inositol = CMP + 1-phosphatidyl-1D-myo-inositol

Reactions in KEGG
- CDP-diacylglycerol + myo-Inositol <=> CMP + 1-Phosphatidyl-D-myo-inositol (R01802)

Substrates
- CDP-diacylglycerol; myo-inositol

Products
- CMP; 1-phosphatidyl-1D-myo-inositol

Pathways
- Inositol phosphate metabolism (map00562)
- Glycerophospholipid metabolism (map00564)
- Metabolic pathways (map01100)

Orthologs
- CDP-diacylglycerol--inositol 3-phosphatidyltransferase (CDIPT, K00999): human CDIPT; budding yeast PIS1; Arabidopsis PIS1, PIS2

History
- EC 2.7.8.11 created 1972, modified 1976

References
- Bleasdale JE et al. Characterization of the forward and reverse reactions catalyzed by CDP-diacylglycerol:inositol transferase in rabbit lung tissue. Biochim Biophys Acta 575:135-47 (1979) PMID:41587
- Prottey C and Hawthorne JN. The biosynthesis of phosphatidic acid and phosphatidylinositol in mammalian pancreas. Biochem J 105:379-92 (1967) PMID:4293959
- Salway JG et al. Enzymes of phosphoinositide metabolism during rat brain development. J Neurochem 15:221-6 (1968) PMID:4295616
- Takenawa T and Egawa K. CDP-diglyceride:inositol transferase from rat liver. Purification and properties. J Biol Chem 252:5419-23 (1977) PMID:18462
